Possible Homo sapiens genes, matched automatically to the figure's text: PLXNA3, GPR162, TNFSF4, SNU13, GP2

Caption: GP‐pathways enrichment networks. Each network is composed of glycan peaks (GP) indicated by oval nodes and wikiPathways gene sets indicated by rectangle nodes. An edge in the network represents a significant association between the GP and the connected pathway. Red edge indicates a significant positive correlation between the GP and the pathway genes, and blue edges indicate a significant anti‐correlation between the GP and the pathway genes, all at FDR <10%. The width of an edge is correlated to the associated −log(enrichment p‐value). Each pathway node is coloured according to the sum of −log(enrichment p‐value) of edges connected to it. Glycan structures contributing to each peak are listed, underscoring the structure contributing most to the peak.
Paper: Serum N‐glycan analysis in breast cancer patients – Relation to tumour biology and clinical outcome. Vilde D. Haakensen, et al. Mol Oncol. 2016 Jan;10(1):59-72. PMC5528923, Figure 2
Pathway figure: GP‐pathways enrichment networks
